(Gal)1 (GalNAc)1 (Neu5Ac)2
KEGG glycan G00269

## Properties
- Mass: 965.9
- Composition: (Gal)1 (GalNAc)1 (Neu5Ac)2

## References
- Sueyoshi S et al. Carbohydrate structures of recombinant soluble lamp-1 and leukosialin containing sialyl Le(x) terminus. Bioorg Med Chem 2:1331-8 (1994) PMID:7757427
- Capon C et al. Sulfated lewis X determinants as a major structural motif in glycans from LS174T-HM7 human colon carcinoma mucin. J Biol Chem 272:31957-68 (1997) PMID:9405387
- Garner B et al. Structural elucidation of the N- and O-glycans of human apolipoprotein(a): role of o-glycans in conferring protease resistance. J Biol Chem 276:22200-8 (2001) PMID:11294842
- Wuttke M et al. Structural characterization of human recombinant and bone-derived bone sialoprotein. Functional implications for cell attachment and hydroxyapatite binding. J Biol Chem 276:36839-48 (2001) PMID:11459848
- Schulz BL et al. Identification of two highly sialylated human tear-fluid DMBT1 isoforms: the major high-molecular-mass glycoproteins in human tears. Biochem J 366:511-20 (2002) PMID:12015815
- Backstrom M et al. Recombinant MUC1 mucin with a breast cancer-like O-glycosylation produced in large amounts in Chinese-hamster ovary cells. Biochem J 376:677-86 (2003) PMID:12950230
- Krotkiewski H et al. Structural analysis by fast-atom-bombardment mass spectrometry of the mixture of alditols derived from the O-linked oligosaccharides of murine glycophorins. Carbohydr Res 184:27-38 (1988) PMID:3242812
- Van Pelt J et al. Structural analysis of O-glycosidic type of sialyloligosaccharide-alditols derived from urinary glycopeptides of a sialidosis patient. Eur J Biochem 174:183-7 (1988) PMID:3371361
- Edge AS et al. Characterization of O-glycosidically linked oligosaccharides of rat erythrocyte membrane sialoglycoproteins. Biochemistry 25:8017-24 (1986) PMID:3801456
- Hokke CH et al. Structural analysis of the sialylated N- and O-linked carbohydrate chains of recombinant human erythropoietin expressed in Chinese hamster ovary cells. Sialylation patterns and branch location of dimeric N-acetyllactosamine units. Eur J Biochem 228:981-1008 (1995) PMID:7737204
